Pathway figure: Crucial role of Wnt/Beta-catenin signaling pathway in multiple steps of bone sarcoma progression and metastatic dissemination
Paper: New Insights about the Wnt/β-Catenin Signaling Pathway in Primary Bone Tumors and Their Microenvironment: A Promising Target to Develop Therapeutic Strategies?. Geoffroy Danieau, et al. Int J Mol Sci. 2019 Aug;20(15):3751. PMC6696068, Figure 2
Automatic matches of the figure's words to Homo sapiens gene names (unchecked): WNT8B, WNT10B, CD274, VEGFD, PGF, WNT8A, VEGFB, VEGFC, WNT16, VEGFA, WNT1, WNT2, WNT6, WNT4, WNT7B, IL10, PDCD1, WNT9A, WNT9B, WNT11, WNT2B, WNT3, WNT7A, WNT10A, WNT5B, IDO1, WNT3A, WNT5A

Caption: The crucial role of Wnt/β-catenin signaling pathway in multiple steps of bone sarcoma progression and metastatic dissemination. (a) The canonical Wnt/β-catenin signaling pathway is able to enhance bone sarcoma cells proliferation, to induce an epithelial-mesenchymal transition (EMT)-like through secretion of fibulin-3 and to promote the acquisition of stem cells properties of bone sarcoma cancer stem cells (CSCs). (b) The Wnt/β-catenin pathway participates to the hijacking of the bone microenvironment by the bone sarcoma cells, leading to the establishment of a vicious cycle between bone remodeling and tumor cells proliferation associated with the release of pro-tumoral factors including Wnt ligands from the bone matrix. (c) The Wnt/β-catenin pathway promotes the modulation of the extracellular matrix (ECM), increasing secretion of extracellular matrix components such as tenascin C, fibronectin 1 or collagens and stimulates the ECM degradation by upregulation of proteolytic enzymes such as MMPs. (d) The Wnt/β-catenin pathway induces an over-expression of vascular endothelial growth factor (VEGF), the most important pro-angiogenic factor and is also able to modulate endothelial cell migration, leading to an increase in tumor-associated angiogenesis. (e) The Wnt/β-catenin signaling pathway participates to the establishment of an immune tolerance in the TME, enhancing pro-tumoral M2 macrophages polarization and inhibiting cytotoxic T cell infiltration and functions and inducing resistance to anti-PD1 or anti-PDL-1 therapy. The activation of the Wnt/β-catenin signaling pathway in dendritic cells leads to up-regulation of interleukin-10 (IL-10) and indoleamine 2,3-dioxygenase 1 (IDO) secretion leading to an inhibition of tumor-infiltrating lymphocytes (TILs) cytotoxic properties. By targeting both osteosarcoma and Ewing sarcoma cells and the bone TME, the Wnt/β-catenin signaling pathway participates to the disease progression and the establishment of lung metastases.
